MNXR110290: R06485

Reaction: dTDP-L-oleandrose + Avermectin B2a monosaccharide = Avermectin B2a + dTDP + 3 H(+)
Mass and charge balanced.
Compounds:
- dTDP-L-oleandrose (MNXM1082; chebi:29732), C17H28N2O14P2, charge 0, SMILES CO[C@H]1C[C@@H](OP(=O)(O)OP(=O)(O)OC[C@H]2O[C@@H](N3C=C(C)C(=O)NC3=O)C[C@@H]2O)O[C@@H](C)[C@@H]1O
- Avermectin B2a monosaccharide (MNXM7096; chebi:29542), C41H62O12, charge 0, SMILES CCC(C)[C@H]1O[C@@]2(C[C@@H]3C[C@@H](C/C=C(\C)[C@@H](O[C@H]4C[C@H](OC)[C@@H](O)[C@H](C)O4)[C@@H](C)/C=C/C=C4\CO[C@@H]5[C@H](O)C(C)=C[C@@H](C(=O)O3)[C@]45O)O2)C[C@H](O)[C@@H]1C
- Avermectin B2a (MNXM1363747; chebi:29540), C48H74O15, charge 0, SMILES CCC(C)[C@H]1O[C@@]2(C[C@@H]3C[C@@H](C/C=C(\C)[C@@H](O[C@H]4C[C@H](OC)[C@@H](O[C@H]5C[C@H](OC)[C@@H](O)[C@H](C)O5)[C@H](C)O4)[C@@H](C)/C=C/C=C4\CO[C@@H]5[C@H](O)C(C)=C[C@@H](C(=O)O3)[C@]45O)O2)C[C@H](O)[C@@H]1C
- dTDP (MNXM152; chebi:58369), C10H13N2O11P2, charge -3, SMILES CC1=CN([C@H]2C[C@H](O)[C@@H](COP(=O)([O-])OP(=O)([O-])[O-])O2)C(=O)NC1=O
- H(+) (MNXM1; mnx:PROTON), H, charge 1, SMILES [H+]
EC numbers: 2.4.1.-

The same reaction in each source database:
- KEGG R06485: Avermectin B2a monosaccharide + dTDP-L-oleandrose <=> Avermectin B2a + dTDP
- ModelSEED rxn04346 (R06485): dTDP-L-oleandrose + Avermectin B2a monosaccharide = dTDP + Avermectin B2a
